Downregulation of VRK1 by DRAM1 in the autophagic pathway induced by p53 and deactivation of p53 by phosphatases and ubiquitin ligases the proteasome in DNA damage response
Implication of the VRK1 chromatin kinase in the signaling responses to DNA damage: a therapeutic target?. Ignacio Campillo-Marcos, et al. Cell Mol Life Sci. 2018;75(13):2375-2388. PMC5986855, F3

Downregulation of VRK1 by DRAM1 in the autophagic pathway induced by p53 and deactivation of p53 by phosphatases and ubiquitin ligases the proteasome in DNA damage response. Solid black lines represent the activation route. Dashed lines represent the downregulatory routes and each color represents a different route. Kinases: VRK1 and ATM. Phosphatases: WIP1 (wild-type P53-induced phosphatase 1) and DUSP4 (dual specificity phosphatase 4). DRAM1: damage-regulated autophagy modulator 1

Possible Homo sapiens genes, matched automatically to the figure's text: ATM, DRAM1, VRK1, MDM2, DUSP4
